A compound

Properties:
Formula: C15H20O8
Exact mass: 328.1158
Mol weight: 328.31

The compound described above: Paeonoside
KEGG compound C10717

Cross-references:
CAS: 20309-70-0
PubChem: 12900
ChEBI: 7892
KNApSAcK: C00002706
NIKKAJI: J462.795D
